Pathway figure: Determinants of specificity in TGFB signal transduction
Paper: Determinants of specificity in TGF-β signal transduction. Ye-Guang Chen, et al. Genes Dev. 1998 Jul 15;12(14):2144-2152. PMC317013, F7
Text mining of the figure suggests these Mus musculus genes: pr, Smad2, Smad1

Caption: Determinants of specificity in TGF-β signal transduction. In the TGF-β or BMP receptor complexes, the type I receptor recognizes and phosphorylates a specific R-Smad, such as Smad2 in the TGF-β pathway or Smad1 in the BMP pathway (; ). The R-Smad then associates with Smad4 (not shown) and moves into the nucleus. Specific association with the DNA-binding factor Fast1 in the nucleus takes the Smad2–Smad4 complex to specific target genes such as Mix.2, activating their transcription (X. , ; ). Selection of a R-Smad by a receptor is specified by the type I receptor L45 loop and the R-Smad L3 loop, whereas selection of a DNA-binding factor (such as Fast1 in the case of Smad2) is specified by the α-helix 2 of the R-Smad. Exchanging any of these three elements between the TGF-β and BMP receptors or between Smad1 and Smad2 causes a switch in the signaling specificity of these two pathways. Specific activation of other target genes by Smad1 or Smad2 complexes is presumed to involve different DNA-binding partners.
